MNXR206729: reaction in the MetaNetX namespace

Reaction: 3 11R-hydroperoxy-(5Z,8Z,12E,14Z)-eicosatetraenoate + 4 H2O = 3 (5Z,8Z,11Z,14Z)-eicosatetraenoate + 5 superoxide
Not balanced or not checked.
Compounds:
- 11R-hydroperoxy-(5Z,8Z,12E,14Z)-eicosatetraenoate (MNXM1094912; chebi:82628), C20H31O4, charge -1, SMILES CCCCC/C=C\C=C\[C@@H](C/C=C\C/C=C\CCCC(=O)[O-])OO
- H2O (WATER; mnx:WATER), H2O, charge 0, SMILES [H]O[H]
- (5Z,8Z,11Z,14Z)-eicosatetraenoate (MNXM1107770; chebi:32395), C20H31O2, charge -1, SMILES CCCCC/C=C\C/C=C\C/C=C\C/C=C\CCCC(=O)[O-]
- superoxide (MNXM1107906; chebi:18421), O2, charge -1, SMILES [O][O-]

The same reaction in each source database:
- VMH RE3458C: 5 h + 3 arachidonate + 5 superoxide => 4 Water + 3 11-peroxy-5Z,8Z,12E,14Z-eicosatetraenoate
